# Fasudil (INN)
KEGG drug D07941

Properties:
Formula: C14H17N3O2S
Exact mass: 291.1041
Mol weight: 291.37

Efficacy:
Vasodilator, Rho-associated kinase inhibitor

Targets:
ROCK

Pathways of the targets:
cGMP-PKG signaling pathway (hsa04022)
Vascular smooth muscle contraction (hsa04270)
Regulation of actin cytoskeleton (hsa04810)
Oxytocin signaling pathway (hsa04921)

Classification:
Anatomical Therapeutic Chemical (ATC) classification > C CARDIOVASCULAR SYSTEM > C04 PERIPHERAL VASODILATORS > C04A PERIPHERAL VASODILATORS > C04AX Other peripheral vasodilators > C04AX32 Fasudil
Target-based classification of drugs > Protein kinases > Serine/threonine kinases > AGC group > ROCK

Comment:
ATC code: C04AX32
Chemical structure group: DG00293
Product (DG00293): D03115<JP>

Cross-references:
CAS: 103745-39-7
PubChem: 96024636
ChEBI: 43871
PDB-CCD: M77[PDBj]
LigandBox: D07941
J-GLOBAL: J227.600C
